iYali: Carbon metabolism
Organism: Yarrowia lipolytica
2 reactions and 2 genes.

1. L-alanine transaminase, EC 2.6.1.2
   2-oxoglutarate + L-alanine <=> L-glutamate + pyruvate  (mitochondrion)
   Genes: YALI0D06325g
   Note: Reaction included due to orthology and bidirectional BLAST with S. cerevisiae gene, added by getModelFromHomology

2. S-formylglutathione hydralase, EC 3.1.2.12
   H2O + S-formylglutathione <=> formate + glutathione + H+  (cytoplasm)
   Genes: YALI0C20405g
   Note: Reaction included due to orthology and bidirectional BLAST with S. cerevisiae gene, added by getModelFromHomology